Reaction: UDPglucose + Quercetin 3-O-glucoside <-> UDP + Quercetin 3-O-beta-D-glucosyl-(1->2)-beta-D-glucoside (SABIO-RK)